# Cell division protein kinase 3 (gene CDK3, UniProt Q00526, HMDBP01138, locus 17q22-qter)

Organism: Homo sapiens
Type: enzyme
EC: 2.7.11.22
General function: Involved in protein kinase activity
Specific function: Probably involved in the control of the cell cycle. Interacts with a yet unknown type of cyclin. Can phosphorylate histone H1
Domains: Pkinase (PF00069)

## Associated metabolites
Adenosine triphosphate; ADP

## Gene Ontology
Function: protein kinase activity; protein serine/threonine kinase activity; binding; catalytic activity; transferase activity; transferase activity, transferring phosphorus-containing groups; kinase activity; nucleoside binding; purine nucleoside binding; adenyl ribonucleotide binding; atp binding; adenyl nucleotide binding
Process: metabolic process; phosphorus metabolic process; cellular metabolic process; protein amino acid phosphorylation; phosphorylation; phosphate metabolic process

## References
PMID 18669648, PMID 18691976, PMID 19369195, PMID 17081983, PMID 16964243, PMID 18083107, PMID 18220336, PMID 17287340, PMID 15951569, PMID 17389395, PMID 17344846, PMID 1639063, PMID 17192257